LexA regulon
Nocardioides sp. JS614, RegPrecise 3

Biological process: SOS response
Effector: DNA damage
Regulator family: LexA
Regulator locus tag: Noca_3817
Regulog: LexA - Frankineae/Propionibacterineae/Pseudonocardiaceae
Regulator type: Transcription factor
Regulation mode: repressor
Size: 8 genes in 5 operons
Method: comparative genomics reconstruction; positions are relative to the first gene's start codon

Regulated operons:
Operon lexA
  Site: TCGAACAGGTGTTTGA at -47 (score 5.6)
  lexA (Noca_3817): SOS-response repressor and protease LexA (EC 3.4.21.88)
Operon uvrD
  Site: CCGACAACCTGTTCGA at -289 (score 4.3)
  uvrD (Noca_3593): ATP-dependent DNA helicase II
Operon ruvC-ruvA-ruvB
  Site: CCGAACACCTGTTCGG at -31 (score 5.4)
  ruvC (Noca_2385): Crossover junction endodeoxyribonuclease RuvC (EC 3.1.22.4)
  ruvA (Noca_2386): Holliday junction DNA helicase RuvA
  ruvB (Noca_2387): Holliday junction DNA helicase RuvB
Operon recA-recX
  Site: TCGAACAGGTGTTCGG at -151 (score 5.7)
  recA (Noca_2341): Recombinase A
  recX (Noca_2342): Regulatory protein RecX
Operon uvrA
  Site: ACGAACACCTGTTCGA at -42 (score 5.6)
  uvrA (Noca_2524): Excinuclease ABC, subunit A
